Reaction: GDP (MNXM1103285) + a sialyl-Lewis a epitope (MNXM166829) = GDP-beta-L-fucose (MNXM1364176) + an N-acetyl-alpha-neuraminyl-(2->3)-beta-D-galactosyl-(1->3)-N-acetyl-beta-D-glucosaminyl-R (MNXM164543)
Not balanced or not checked.
Compounds:
- GDP (MNXM1103285; chebi:58189), C10H12N5O11P2, charge -3, SMILES NC1=NC2=C(N=CN2[C@@H]2O[C@H](COP(=O)([O-])OP(=O)([O-])[O-])[C@@H](O)[C@H]2O)C(=O)N1
- a sialyl-Lewis a epitope (MNXM166829; metacycM:sLea-Antigen), C31H50N2O23*, charge -1, SMILES [*]O[C@@H]1O[C@H](CO)[C@@H](O[C@@H]2O[C@@H](C)[C@@H](O)[C@@H](O)[C@@H]2O)[C@H](O[C@@H]2O[C@H](CO)[C@H](O)[C@H](O[C@@]3(C(=O)[O-])C[C@H](O)[C@@H](NC(C)=O)[C@H]([C@H](O)[C@H](O)CO)O3)[C@H]2O)[C@H]1NC(C)=O
- GDP-beta-L-fucose (MNXM1364176; chebi:57273), C16H23N5O15P2, charge -2, SMILES C[C@@H]1O[C@H](OP(=O)([O-])OP(=O)([O-])OC[C@H]2O[C@@H](N3C=NC4=C3N=C(N)NC4=O)[C@H](O)[C@@H]2O)[C@@H](O)[C@H](O)[C@@H]1O
- an N-acetyl-alpha-neuraminyl-(2->3)-beta-D-galactosyl-(1->3)-N-acetyl-beta-D-glucosaminyl-R (MNXM164543; metacycM:aNeuAc-23-bGal-13-bGlcNAC-R), C25H40N2O19*, charge -1, SMILES [*]O[C@@H]1O[C@H](CO)[C@@H](O)[C@H](O[C@@H]2O[C@H](CO)[C@H](O)[C@H](O[C@]3(C(=O)[O-])C[C@H](O)[C@@H](NC(C)=O)[C@H]([C@H](O)[C@H](O)CO)O3)[C@H]2O)[C@H]1NC(C)=O

The same reaction in each source database:
- MetaCyc: GDP-beta-L-fucose + an N-acetyl-alpha-neuraminyl-(2->3)-beta-D-galactosyl-(1->3)-N-acetyl-beta-D-glucosaminyl-R => a sialyl-Lewis a epitope + H+ + GDP
- ModelSEED: GDP-beta-L-fucose + aNeuAc-23-bGal-13-bGlcNAC-R = GDP + sLea-Antigen

Names: 3-galactosyl-N-acetylglucosaminide 4-alpha-L-fucosyltransferase
EC numbers: 2.4.1.65 (3-galactosyl-N-acetylglucosaminide 4-alpha-L-fucosyltransferase)
Source identifiers: MetaCyc RXN-18257, ModelSEED rxn45374
MetaNetX MNXR121545
